Organism: Homo sapiens
Source: DisGeNet, disease

Members (3):
- GRIN2A, MFSD2A, TTPA

Category: Dyslalia